Pathway figure: ABPs used for caspase analysis
Paper: Caspase selective reagents for diagnosing apoptotic mechanisms. Marcin Poreba, et al. Cell Death Differ. 2019 Feb;26(2):229-244. PMC6329798, F1
Automatic matches of the figure's words to Homo sapiens gene names (unchecked): CRMA, BCL2, CASP8, CASP9, CASP10

Caption: ABPs used for caspase analysis. a Two initiation pathways triggered by separate events converge at a common point to execute apoptosis in mammals. The extrinsic apoptosis pathway is triggered by extracellular ligation of death receptors, resulting in receptor clustering, adapter recruitment, and activation of the apical protease caspase-8 and possibly its close paralog caspase-10 (active enzymes are shown in orange/pink ovals—reviewed in ref. []). The intrinsic pathway responds primarily to cellular stress and some neurodevelopmental cues, with mitochondria acting as important integrators. Pro-apoptotic and anti-apoptotic members of the Bcl2 family (Bax and Bcl2 serve as examples) regulate the lethal stress–response threshold (reviewed in []). Activation of the apical caspases-8, -9, and -10 occurs when they are driven into an active conformation by their activation platforms—the DISC (death-inducing signaling complex) or the Apaf-1 apoptosome [, ]. Both pathways activate the effector proteases, caspases-3 and -7. Relevant to the extrinsic pathway, signals from several receptors, in response to cognate ligands, converge to activate caspases-8 and -10 (reviewed in ref. []). CrmA is a viral inhibitor of caspase-8 and XBIR2 is the second BIR domain of XIAP (X-linked inhibitor of apoptosis protein), highly selective for of caspases-3 and -7 [–]. b General structure of amino acids selected for synthesis of ABPs targeting the apoptotic apical caspases-8, -9, and -10. In each case, the P1 position was fixed as Asp
